Organism: Homo sapiens

Regulation collected from pathway and interaction resources:
Signalling regulators without a cited paper, each activates [this gene product]: SCYL2 [Wang]
AR (Androgen receptor) regulates transcription of [this gene product] [HOCOMOCO, HTRIdb, ReMap, DoRothEA confidence C; PMID 20610535]
FOXP3 (Forkhead box protein P3) regulates transcription of [this gene product] [HTRIdb; PMID 20554955]
hsa-miR-181d-5p targets the mRNA of [this gene product] [miRTarBase; PMID 35014676]
Binding partners, no direction known: ACTB [HPRD, SPIKE; PMID 11964161, 16189514]; C1QTNF2 [HuRI, IntAct; PMID 25416956, 32296183]; DTX2 [HPRD, IntAct, SPIKE; PMID 16189514, 21516116, 25416956, 16713569]; SPRED1 [HuRI, IntAct; PMID 32296183, 32814053]

Intercellular roles and location: intracellular

Target: NCALD
Identifier: P61601
Protein name: Neurocalcin-delta